3-ethylphenol
Rattus norvegicus, Comparative Toxicogenomics Database, MeSH C497701

Interactions in context:
- UGT1A6 gene polymorphism affects the metabolism of 3-ethylphenol (PMID 9429234)
- UGT1A6 protein results in increased metabolism of 3-ethylphenol (PMID 9429234)
- UGT2B1 protein results in increased glucuronidation of 3-ethylphenol (PMID 8302279)
